Biotinidase Deficiency (SMP0000174, PW000092)

Organism: Homo sapiens
Category: Metabolite Pathway / Disease

Reactions and transport:
1. Transport: Biocytin [Cytoplasm] => Biocytin [Extracellular Space]
2. Biocytin + Water => Biotin + L-Lysine; catalyst: Biotinidase (BTD); EC 3.5.1.12; in Extracellular Space
3. Transport: Biotin [Extracellular Space] => Biotin [Cytoplasm]
4. Biotin + Adenosine triphosphate => Biotinyl-5'-AMP + Pyrophosphate; catalyst: Biotin--protein ligase (HLCS); in Cytoplasm
5. Biotinyl-5'-AMP => Biotin-Carboxyl Carrying Protein (ACACB); catalyst: Biotin--protein ligase (HLCS); in Cytoplasm
6. Biotin-Carboxyl Carrying Protein (ACACB) => Biocytin; catalyst: Signal peptidase complex subunit 1 (SPCS1); EC 3.4.-.-; in Endoplasmic Reticulum

Linked pathways:
Lysine Degradation (SMP0000037) via L-Lysine

Proteins:
Biotin-Carboxyl Carrying Protein (ACACB, O00763); Biotinidase (BTD, P43251); Signal peptidase complex subunit 1 (SPCS1, Q9Y6A9); Biotin--protein ligase (HLCS, P50747)

Metabolites:
Adenosine triphosphate; Biocytin; Biotin; Biotinyl-5'-AMP; L-Lysine; Pyrophosphate; Water

Summary:
Biotinidase deficiency (Multiple carboxylase deficiency) is an autosomal recessive disease caused by a mutation in the BTD gene which codes for biotinidase. A deficiency in this enzyme results in accumulation of ammonia and ketone bodies in blood; 3-hydroxyisovaleric acid in plasma, spinal fluid, and urine; hydroxypropionic acid, 2-hydroxybutyric acid, 3-Hydroxybutyric acid, and citric acid in spinal fluid; and 3-methylcrotonylglycine, hydroxypropionic acid, and L and D-lactic acid in urine. Symptoms, which can present from birth into adulthood include hypotonia, ketosis, hyperammonemia, motor retardation, coma, and seborrhoic skin rash. Treatment includes biotin.

References:
PMID 3930842, PMID 1729884, PMID 11668630, PMID 9396567, PMID 20301497, PMID 22579707, PMID 12459313, PMID 16134170, PMID 7842009, PMID 9037601, PMID 7509806, PMID 9530634, PMID 14702039, PMID 11042152, PMID 8632014